MNXR101063: Carnitine O-palmitoyltransferase

Reaction: tetracosanoyl-CoA (MNXM1104012) + (R)-carnitine (MNXM1105737) = CoA (MNXM727276) + Lignoceryl carnitine (MNXM8842)
Not balanced or not checked.
Compounds:
- tetracosanoyl-CoA (MNXM1104012; chebi:65052), C45H78N7O17P3S, charge -4, SMILES CCCCCCCCCCCCCCCCCCCCCCCC(=O)SCCNC(=O)CCNC(=O)[C@H](O)C(C)(C)COP(=O)([O-])OP(=O)([O-])OC[C@H]1O[C@@H](N2C=NC3=C2N=CN=C3N)[C@H](O)[C@@H]1OP(=O)([O-])[O-]
- (R)-carnitine (MNXM1105737; chebi:16347), C7H15NO3, charge 0, SMILES C[N+](C)(C)C[C@H](O)CC(=O)[O-]
- CoA (MNXM727276; chebi:57287), C21H32N7O16P3S, charge -4, SMILES CC(C)(COP(=O)([O-])OP(=O)([O-])OC[C@H]1O[C@@H](N2C=NC3=C2N=CN=C3N)[C@H](O)[C@@H]1OP(=O)([O-])[O-])[C@@H](O)C(=O)NCCC(=O)NCCS
- Lignoceryl carnitine (MNXM8842; biggM:lgnccrn), C31H64NO3, charge 1, SMILES CCCCCCCCCCCCCCCCCCCCCCCCO[C@H](CC(=O)O)C[N+](C)(C)C

The same reaction in each source database:
- BiGG LGNCCPT1 (Carnitine O-palmitoyltransferase): Coenzyme A + Lignoceryl carnitine = L-Carnitine + Lignocericyl coenzyme A
- BiGG LGNCCPT2 (Transport into the mitochondria (carnitine)): L-Carnitine + Lignocericyl coenzyme A = Coenzyme A + Lignoceryl carnitine
